Reaction: H2O + gamma-Nonalactone <-> 4-Hydroxynonanoic acid (SABIO-RK)
MetaNetX Reaction: MNXR131173

Homo sapiens: 1,4-lactonase (EC 3.1.1.25).
  H2O + gamma-Nonalactone => 4-Hydroxynonanoic acid; rate law Michaelis-Menten; recombinant; pH 8; kcat/Km(gamma-Nonalactone) 7.8e+04 ± 1600 M^-1 s^-1, concentration(Ca2+) 0.001 M, Km(gamma-Nonalactone) 0.00039 ± 3e-05 M, kcat 31 ± 2 s^-1
Also curated for: Homo sapiens EC 3.1.1.25 1,4-lactonase (PMID 16407305).